intracellular (part 2 of 2)
Organism: Homo sapiens
Source: LOCATE, locational category of intercellular communication

Members (5697):
- MFN1, MFN2, MGA, MGAM, MGAT1, MGAT2, MGAT4A, MGAT5, MGMT, MGST2, MIB2, MICA, MICAL3, MICU2, MID1, MID2, MIDEAS, MIDN, MIEF1, MIER1, MIER3, MIF, MINK1, MIOS, MIS12, MIS18BP1, MITF, MKI67, MKLN1, MKNK1, MKNK2, MKRN3, MLANA, MLF1, MLH1, MLH3, MLKL, MLLT1, MLLT10, MLLT3, MLLT6, MLX, MLXIPL, MLYCD, MMADHC, MME, MMP14, MMP2, MMP28, MMP9
- MMRN1, MNAT1, MNS1, MNT, MOAP1, MOB1A, MOB1B, MOB4, MOG, MOGS, MON1B, MORC3, MORC4, MORF4L1, MOV10, MPG, MPHOSPH10, MPHOSPH8, MPI, MPIG6B, MPO, MPP1, MPRIP, MPZ, MPZL2, MR1, MRAP, MRAS, MRC1, MRC2, MRE11, MRFAP1, MRI1, MRM2, MRPL1, MRPL11, MRPL12, MRPL13, MRPL15, MRPL16, MRPL17, MRPL21, MRPL24, MRPL27, MRPL28, MRPL3, MRPL38, MRPL39, MRPL40, MRPL43
- MRPL44, MRPL46, MRPL47, MRPL48, MRPL49, MRPL50, MRPL55, MRPL57, MRPL9, MRPS23, MRPS27, MRPS34, MRRF, MRS2, MRTFA, MRTFB, MRTO4, MS4A1, MS4A2, MSC, MSH2, MSH3, MSH5, MSI1, MSI2, MSL3, MSLN, MSMB, MSN, MSRA, MSRB3, MST1R, MSX1, MT3, MTA1, MTA2, MTA3, MTAP, MTF2, MTFMT, MTG2, MTHFD1, MTHFD1L, MTHFD2, MTHFR, MTIF2, MTM1, MTMR1, MTMR10, MTMR12
- MTMR2, MTMR3, MTMR6, MTMR7, MTNR1A, MTOR, MTPAP, MTPN, MTR, MTREX, MTRR, MTX1, MTX2, MUC1, MUC16, MUC2, MUL1, MUSTN1, MUTYH, MVP, MX1, MX2, MXD4, MXI1, MYB, MYBBP1A, MYBL1, MYBL2, MYBPC1, MYBPC3, MYC, MYCBP, MYCBP2, MYCL, MYCN, MYD88, MYEF2, MYH10, MYH11, MYH6, MYH9, MYL10, MYL12B, MYL6, MYLIP, MYLK, MYO10, MYO18A, MYO1B, MYO1C
- MYO1D, MYO1E, MYO1F, MYO5A, MYO5B, MYO5C, MYO6, MYO7B, MYO9B, MYOCD, MYOD1, MYOF, MYOM2, MYSM1, MYZAP, MZF1, N4BP2, N4BP3, NAA10, NAA15, NAAA, NAALAD2, NAALADL1, NAB1, NACC1, NAE1, NAGA, NAGS, NAIP, NANOG, NAP1L1, NAP1L2, NAP1L3, NAP1L4, NAPA, NAPG, NARS1, NASP, NAT1, NAT10, NAT2, NAV3, NBEA, NBL1, NBN, NBR1, NCALD, NCAM2, NCAPD2, NCAPG
- NCAPH, NCBP1, NCF1, NCF2, NCF4, NCK2, NCKAP1, NCKIPSD, NCL, NCOA1, NCOA2, NCOA3, NCOA5, NCOA6, NCOA7, NCOR1, NCOR2, NCS1, NDC1, NDC80, NDE1, NDEL1, NDP, NDRG1, NDRG2, NDRG3, NDST1, NDUFA1, NDUFA8, NDUFAB1, NDUFAF1, NDUFB1, NDUFC2, NDUFS4, NDUFS5, NDUFS7, NDUFS8, NDUFV2, NDUFV3, NECAB3, NECAP2, NECTIN2, NECTIN4, NEDD4, NEDD4L, NEDD8, NEFH, NEFL, NEFM, NEIL1
- NEK1, NEK3, NEK6, NEK7, NEK8, NEK9, NELFA, NELFCD, NEO1, NET1, NEU3, NEURL1, NEUROD4, NF2, NFAT5, NFATC2, NFATC3, NFE2, NFE2L3, NFIA, NFIB, NFIC, NFIL3, NFIX, NFKB1, NFKBIA, NFKBIB, NFKBIE, NFS1, NFU1, NFX1, NFYA, NFYB, NFYC, NGB, NGDN, NGFR, NHERF2, NHLH1, NHLRC1, NHP2, NINJ2, NIP7, NIPBL, NISCH, NIT2, NKRF, NKTR, NKX2-1, NKX3-1
- NKX3-2, NLE1, NLGN1, NLGN2, NLGN3, NLGN4X, NLK, NLN, NLRC4, NLRP1, NLRP2, NLRP3, NLRP6, NME1, NME2, NME3, NME4, NME5, NMNAT1, NMNAT2, NMNAT3, NMT2, NNMT, NNT, NOB1, NOD1, NOL10, NOL3, NOL4, NOL6, NOL8, NOL9, NOLC1, NONO, NOP10, NOP14, NOP2, NOP53, NOP56, NOP58, NOP9, NOS1, NOS2, NOS3, NOSIP, NOSTRIN, NOTCH1, NOTCH2, NOTCH3, NOVA1
- NOXO1, NPAS2, NPC1, NPC1L1, NPC2, NPEPPS, NPEPPSL1, NPHP1, NPHS1, NPHS2, NPM1, NPM2, NPTN, NPTX1, NPTX2, NPTXR, NQO1, NQO2, NR1D2, NR1H3, NR1I2, NR1I3, NR2C1, NR2C2, NR2E3, NR2F6, NR3C1, NR4A1, NR4A2, NR5A2, NRAS, NRF1, NRG1, NRIP1, NRP1, NRP2, NRSN2, NRXN1, NRXN2, NRXN3, NSA2, NSD1, NSD2, NSDHL, NSF, NSFL1C, NSL1, NSMAF, NSMCE1, NSMCE3
- NT5C2, NT5C3A, NTAN1, NTM, NTMT1, NTNG2, NTRK1, NTRK3, NTSR1, NUCB2, NUCKS1, NUDC, NUDCD2, NUDT1, NUDT12, NUDT14, NUDT16L1, NUDT2, NUDT21, NUDT6, NUF2, NUFIP1, NUMA1, NUMB, NUP107, NUP153, NUP155, NUP160, NUP214, NUP35, NUP42, NUP43, NUP50, NUP54, NUP58, NUP62, NUP88, NUP93, NUP98, NUPR1, NUTF2, NUTM1, NVL, NXF1, NXF2B, NXF3, OAS2, OASL, OAT, OBI1
- OCRL, ODAD4, OGDH, OGG1, OGT, OLA1, OLR1, ONECUT1, OPA1, OPCML, OPHN1, OPRD1, OPRK1, OPTN, OR8A1, ORC1, ORC2, ORC3, ORC4, ORC5, ORC6, OSBPL10, OSBPL1A, OSBPL2, OSBPL3, OSBPL6, OSBPL7, OSBPL9, OSCAR, OSMR, OSTF1, OSTM1, OTC, OTUD7B, OXA1L, OXCT1, OXCT2, OXSM, OXSR1, OXT, OXTR, P2RX1, P2RX3, P2RX4, P2RY1, P2RY11, P2RY2, P2RY8, P4HA1, P4HA2
- P4HTM, PA2G4, PABPC3, PABPC5, PABPN1, PACS1, PACSIN1, PACSIN2, PADI1, PAFAH1B1, PAG1, PAGE1, PAGE4, PAICS, PAIP1, PAIP2, PAK1, PAK2, PAK4, PAK5, PAK6, PALM, PALS1, PALS2, PAM16, PANK1, PANK2, PANK3, PANX1, PANX3, PAPOLA, PAPOLB, PAPOLG, PAPPA, PAPSS1, PAPSS2, PARD3, PARD6A, PARD6B, PARD6G, PARK7, PARN, PARP1, PARP2, PARP4, PARVA, PARVB, PATE1, PATJ, PATL1
- PATZ1, PAX2, PAX3, PAX5, PAX6, PAX8, PAX9, PAXIP1, PBK, PBRM1, PBX4, PC, PCBD1, PCBD2, PCBP1, PCBP2, PCBP3, PCDH15, PCDH18, PCDHA1, PCDHA10, PCDHA11, PCDHA12, PCDHA13, PCDHA2, PCDHA4, PCDHA6, PCDHA7, PCDHA8, PCDHB14, PCDHB7, PCGF2, PCGF6, PCIF1, PCK1, PCK2, PCLAF, PCM1, PCNA, PDC, PDCD1, PDCD11, PDCD1LG2, PDCD6, PDCD6IP, PDCL, PDCL3, PDE10A, PDE3A, PDE3B
- PDE4A, PDE4B, PDE4D, PDE5A, PDE6G, PDE7A, PDE8A, PDE8B, PDGFB, PDGFRA, PDGFRB, PDHA2, PDHX, PDIA6, PDILT, PDK1, PDK3, PDK4, PDLIM4, PDLIM5, PDLIM7, PDP1, PDPK1, PDPN, PDPR, PDS5A, PDS5B, PDX1, PDXK, PDZK1, PDZRN4, PEA15, PEBP1, PEBP4, PECAM1, PEG10, PELO, PELP1, PEMT, PENK, PER1, PER2, PER3, PES1, PEX13, PEX14, PEX19, PEX5, PEX5L, PEX6
- PFDN5, PFKFB1, PFKFB2, PFKL, PFN1, PFN2, PGAM1, PGD, PGK1, PGPEP1, PGRMC1, PHACTR1, PHB1, PHC1, PHC2, PHF1, PHF12, PHF19, PHF2, PHF20, PHF3, PHF5A, PHF6, PHF7, PHF8, PHKG1, PHKG2, PHLPP1, PHPT1, PHTF1, PHTF2, PHYHIP, PHYHIPL, PHYKPL, PI4K2A, PI4K2B, PI4KA, PI4KB, PIAS1, PIAS2, PIAS4, PICALM, PICK1, PIDD1, PIGB, PIK3AP1, PIK3CG, PIK3R1, PIK3R2, PIK3R5
- PIKFYVE, PILRA, PILRB, PIM3, PIN1, PINX1, PIP4K2B, PIP5K1A, PIP5K1C, PITPNA, PITPNB, PITX1, PITX2, PIWIL2, PJA1, PKD2, PKD2L1, PKD2L2, PKIA, PKM, PKMYT1, PKN1, PKN2, PKNOX1, PKP1, PKP3, PKP4, PLA2G15, PLA2G1B, PLA2G2A, PLA2G6, PLA2G7, PLAA, PLAG1, PLAU, PLAUR, PLCB1, PLCB2, PLCB3, PLCD1, PLCD4, PLCE1, PLCG1, PLCG2, PLCL2, PLD1, PLD2, PLEC, PLEKHA2, PLEKHA3
- PLEKHA8, PLEKHH2, PLK1, PLK2, PLK4, PLN, PLOD2, PLP1, PLPBP, PLPP1, PLPP2, PLPPR1, PLPPR4, PLRG1, PLVAP, PLXNA1, PLXNA2, PLXNA3, PLXNB1, PLXNB2, PMAIP1, PMEL, PMF1, PML, PMM1, PMM2, PMP2, PMS1, PMS2, PNKP, PNMA1, PNMA2, PNMA8A, PNN, PNO1, PNP, POFUT2, POGZ, POLA1, POLB, POLD2, POLD3, POLD4, POLE, POLE2, POLE3, POLE4, POLG, POLG2, POLH
- POLI, POLK, POLL, POLM, POLQ, POLR1A, POLR1B, POLR1C, POLR1D, POLR1F, POLR1H, POLR2A, POLR2B, POLR2C, POLR2E, POLR2F, POLR2G, POLR2H, POLR2J, POLR2J2, POLR2K, POLR2L, POLR3E, POLR3K, POLRMT, POM121, POMC, POMT1, POMT2, POP1, POP5, POP7, POR, POU2F1, POU3F1, POU3F2, POU3F3, POU3F4, POU6F1, POU6F2, PPA1, PPA2, PPAN, PPARA, PPARD, PPARG, PPARGC1A, PPAT, PPBP, PPFIA1
- PPFIA2, PPFIA3, PPFIBP1, PPHLN1, PPIC, PPIE, PPIF, PPIH, PPIL1, PPIL2, PPIL3, PPL, PPM1A, PPM1B, PPM1F, PPM1G, PPM1K, PPP1CA, PPP1CB, PPP1CC, PPP1R10, PPP1R12B, PPP1R13B, PPP1R14B, PPP1R14C, PPP1R7, PPP1R8, PPP1R9A, PPP1R9B, PPP2CA, PPP2CB, PPP2R1B, PPP2R2A, PPP2R2B, PPP2R2C, PPP2R2D, PPP2R3A, PPP2R5A, PPP2R5C, PPP2R5D, PPP2R5E, PPP3CA, PPP3CB, PPP4C, PPP4R1, PPP4R2, PPP4R3A, PPP5C, PPP6C, PPT1
- PPT2, PQBP1, PRC1, PRCC, PRDM10, PRDM16, PRDM2, PRDM4, PRDM5, PRDM9, PRDX1, PRDX2, PRDX3, PRDX4, PRDX5, PRDX6, PREB, PREP, PREX1, PREX2, PRIM1, PRIM2, PRKAA1, PRKAA2, PRKAB2, PRKACA, PRKAR1A, PRKAR1B, PRKAR2A, PRKAR2B, PRKCA, PRKCB, PRKCD, PRKCE, PRKCG, PRKCH, PRKCI, PRKCQ, PRKCSH, PRKCZ, PRKD1, PRKD2, PRKD3, PRKDC, PRKG1, PRKG2, PRKN, PRKRA, PRLR, PRMT1
- PRMT2, PRMT3, PRMT5, PRMT6, PROCR, PRP4K, PRPF18, PRPF19, PRPF3, PRPF4, PRPF40A, PRPF8, PRPH, PRPS2, PRPSAP1, PRRC2A, PRRC2C, PRRX1, PRSS16, PRSS21, PRSS33, PRSS8, PRTN3, PSAP, PSCA, PSD4, PSEN1, PSEN2, PSIP1, PSMA1, PSMA2, PSMA3, PSMA4, PSMA5, PSMA6, PSMA7, PSMA8, PSMB3, PSMB7, PSMD10, PSMD12, PSMD4, PSMD5, PSMD7, PSMD9, PSME1, PSME2, PSME3, PSME3IP1, PSMF1
- PSPC1, PSPH, PSTPIP1, PTAFR, PTBP1, PTBP3, PTCH1, PTCH2, PTDSS2, PTEN, PTF1A, PTGER3, PTGES2, PTGES3, PTGFR, PTGFRN, PTGIS, PTGS1, PTGS2, PTHLH, PTK2, PTK2B, PTK6, PTK7, PTP4A1, PTP4A2, PTP4A3, PTPA, PTPN1, PTPN11, PTPN12, PTPN13, PTPN14, PTPN18, PTPN2, PTPN21, PTPN22, PTPN3, PTPN4, PTPN6, PTPN7, PTPN9, PTPRA, PTPRC, PTPRD, PTPRE, PTPRF, PTPRG, PTPRJ, PTPRK
- PTPRM, PTPRN, PTPRN2, PTPRO, PTPRS, PTPRT, PTPRZ1, PTRH2, PTS, PUM1, PUM2, PUM3, PURA, PURB, PUS1, PVR, PWP1, PWP2, PXN, PYCARD, PYCR1, PYGB, PYGO1, PYGO2, QDPR, QKI, QSOX1, RAB11A, RAB11B, RAB11FIP1, RAB11FIP2, RAB11FIP3, RAB11FIP4, RAB14, RAB1A, RAB1B, RAB21, RAB22A, RAB25, RAB27A, RAB27B, RAB2A, RAB2B, RAB31, RAB33B, RAB3B, RAB3C, RAB3GAP2, RAB3IP, RAB43
- RAB4A, RAB5A, RAB5B, RAB5C, RAB6A, RAB6B, RAB8A, RAB8B, RAB9A, RABEP1, RABEP2, RABEPK, RABGGTA, RAC1, RAC2, RACGAP1, RACK1, RAD1, RAD17, RAD21, RAD23A, RAD23B, RAD50, RAD51, RAD51B, RAD51C, RAD51D, RAD52, RAD54B, RAD54L, RAD54L2, RAD9A, RAD9B, RAE1, RAF1, RAG1, RALA, RALB, RALBP1, RALGDS, RAMP1, RAMP2, RAMP3, RAN, RANBP1, RANBP2, RANBP3, RANBP6, RANBP9, RANGAP1
- RAP1A, RAP1B, RAP1GAP, RAPGEF1, RAPGEF3, RAPGEF5, RAPSN, RARA, RARB, RARG, RARS1, RASA1, RASD2, RASGRF1, RASGRP1, RASGRP2, RASGRP4, RASIP1, RASSF1, RAVER1, RB1, RB1CC1, RBBP4, RBBP5, RBBP6, RBBP7, RBBP8, RBCK1, RBFOX1, RBL1, RBL2, RBM10, RBM12, RBM14, RBM15, RBM17, RBM28, RBM3, RBM34, RBM39, RBMS2, RBMS3, RBMX, RBP1, RBP2, RBP4, RBPJ, RBSN, RBX1, RC3H1
- RC3H2, RCAN1, RCC1L, RCHY1, RCL1, RCN2, RCOR1, RCOR3, RCVRN, RDX, REC8, RECQL, RECQL4, RECQL5, REL, RELB, RELN, REN, REST, RET, REV1, REV3L, REXO1, REXO2, RFC1, RFC2, RFC3, RFC5, RFX1, RFX2, RFX3, RFX5, RFX7, RFXANK, RFXAP, RGN, RGS1, RGS10, RGS12, RGS14, RGS16, RGS20, RGS3, RGS5, RGS6, RGS7, RGS8, RHBDL1, RHCG, RHEB
- RHOA, RHOB, RHOBTB2, RHOC, RHOG, RHOQ, RHOT1, RHOT2, RIDA, RIF1, RIGI, RIN1, RIN2, RIOX2, RIPK1, RIPK2, RIPK3, RIT2, RLF, RLIM, RLN2, RNASE2, RNASE3, RNASEH1, RNASEL, RND3, RNF11, RNF111, RNF112, RNF113A, RNF114, RNF115, RNF123, RNF13, RNF139, RNF14, RNF141, RNF144A, RNF144B, RNF146, RNF2, RNF20, RNF208, RNF216, RNF24, RNF25, RNF32, RNF34, RNF38, RNF39
- RNF4, RNF40, RNF6, RNF7, RNF8, RNH1, RNMT, RNPS1, RO60, ROCK1, ROGDI, ROR1, ROR2, RORC, RP9, RPA1, RPA2, RPA3, RPE, RPF1, RPF2, RPGR, RPGRIP1, RPL10, RPL11, RPL14, RPL22, RPL27A, RPL31, RPL36, RPL4, RPL6, RPL7, RPLP0, RPLP1, RPLP2, RPN1, RPP14, RPP25, RPP40, RPRD1A, RPS27, RPS27A, RPS6KA1, RPS6KA2, RPS6KA3, RPS6KA4, RPS6KA5, RPS6KB1, RPS6KB2
- RPS6KC1, RPTOR, RRAGA, RRAGB, RRAGC, RRAGD, RRAS2, RREB1, RRM1, RRM2, RRM2B, RRN3, RRP1, RRP12, RRP15, RRP1B, RRP7A, RRP8, RRP9, RRS1, RSF1, RSL1D1, RSPH6A, RTEL1, RTL6, RTN4, RTN4IP1, RTN4R, RTRAF, RUNX1, RUNX1T1, RUNX2, RUSC1, RUVBL1, RUVBL2, RWDD3, RXRA, RXRB, RXRG, RYR1, S100A1, S100A10, S100A12, S100A13, S100A14, S100A16, S100A2, S100A3, S100A6, S100A7
- S100A8, S100B, S100P, S1PR1, S1PR3, S1PR5, SACM1L, SACS, SAFB, SAFB2, SAG, SALL1, SALL3, SALL4, SAMHD1, SAP130, SAP18, SAR1A, SAR1B, SARS1, SART1, SART3, SAT1, SATB1, SAV1, SBF1, SBF2, SCAF11, SCAF4, SCAMP1, SCAMP2, SCAMP3, SCAND1, SCAND3, SCAP, SCARA3, SCARB2, SCARF1, SCD, SCFD1, SCGN, SCIN, SCMH1, SCML1, SCML2, SCN10A, SCN11A, SCN1A, SCN1B, SCN2A
- SCN2B, SCN3A, SCN3B, SCN4A, SCN5A, SCN7A, SCNN1A, SCNN1B, SCNN1D, SCNN1G, SCP2, SCRIB, SCRN1, SDC1, SDC2, SDC3, SDC4, SDCBP, SDCBP2, SDCCAG8, SDHA, SDHB, SEC13, SEC14L2, SEC14L3, SEC14L4, SEC23A, SEC23B, SEC23IP, SEC24B, SEC24C, SEC24D, SEC31A, SEC61A1, SEC63, SECTM1, SELE, SELENBP1, SELL, SELP, SELPLG, SEMA4A, SEMA4C, SEMA6A, SEMA6D, SEMA7A, SENP1, SENP2, SENP3, SENP8
- SEPTIN1, SEPTIN10, SEPTIN11, SEPTIN2, SEPTIN3, SEPTIN4, SEPTIN5, SEPTIN6, SEPTIN7, SEPTIN8, SERBP1, SERINC3, SERPINA1, SERPINA3, SERPINA5, SERPINB1, SERPINB10, SERPINB2, SERPINB3, SERPINB4, SERPINB5, SERPINB6, SERPINB8, SERPINF1, SERTAD1, SERTAD2, SESN2, SET, SETD2, SETD7, SF1, SF3A1, SF3A2, SF3A3, SF3B1, SF3B2, SF3B3, SF3B5, SFN, SFPQ, SFSWAP, SFTPC, SGCA, SGCB, SGCD, SGCE, SGCG, SGCZ, SGIP1, SGK1
- SGMS2, SGPL1, SGTA, SH2D1B, SH3BP5, SH3GL2, SH3KBP1, SHANK1, SHANK2, SHB, SHC1, SHFL, SHMT1, SHOC2, SHOX, SHPRH, SHROOM3, SIAH2, SIGIRR, SIGMAR1, SIK1, SIK2, SIL1, SIM1, SIM2, SIN3A, SIRPA, SIRPB1, SIRPG, SIRT1, SIRT2, SIRT3, SIRT5, SIRT6, SIVA1, SIX1, SIX3, SIX5, SIX6, SKAP1, SKAP2, SKI, SKP1, SKP2, SLA2, SLAMF6, SLBP, SLC10A7, SLC11A2, SLC12A2
- SLC12A4, SLC12A5, SLC12A6, SLC12A7, SLC13A3, SLC13A5, SLC14A1, SLC14A2, SLC16A1, SLC16A2, SLC17A5, SLC19A2, SLC1A1, SLC1A2, SLC1A3, SLC1A5, SLC20A2, SLC23A2, SLC25A1, SLC25A13, SLC25A18, SLC25A22, SLC25A23, SLC25A24, SLC25A25, SLC25A3, SLC25A4, SLC25A40, SLC25A5, SLC26A2, SLC26A5, SLC26A6, SLC26A7, SLC26A9, SLC29A1, SLC2A3, SLC30A2, SLC30A3, SLC30A4, SLC30A5, SLC30A6, SLC30A7, SLC30A8, SLC30A9, SLC32A1, SLC35A3, SLC35A5, SLC39A1, SLC39A7, SLC3A1
- SLC3A2, SLC40A1, SLC4A2, SLC4A3, SLC4A4, SLC4A7, SLC4A8, SLC5A1, SLC5A7, SLC6A19, SLC6A2, SLC6A20, SLC6A3, SLC6A6, SLC6A9, SLC7A10, SLC7A11, SLC7A13, SLC7A7, SLC7A8, SLC8A2, SLC8A3, SLC9A1, SLC9A2, SLC9A3, SLC9A6, SLCO1B1, SLCO1B3, SLFN11, SLIRP, SLIT2, SLITRK1, SLITRK3, SLITRK5, SLK, SLN, SLTM, SLU7, SLX9, SMAD1, SMAD2, SMAD3, SMAD4, SMAD5, SMAD6, SMAD7, SMAD9, SMARCA1, SMARCA2, SMARCA5
- SMARCAL1, SMARCB1, SMARCC1, SMARCC2, SMARCD1, SMARCD2, SMARCD3, SMARCE1, SMC1A, SMC1B, SMC3, SMC4, SMC6, SMG1, SMG6, SMG9, SMN1, SMOX, SMPD1, SMPD2, SMU1, SMURF1, SMURF2, SMYD2, SNAI1, SNAI2, SNAP23, SNAP25, SNAP29, SNAPC1, SNAPC2, SNAPC3, SNAPC5, SND1, SNF8, SNRK, SNRNP200, SNRNP40, SNRNP70, SNRPB, SNRPB2, SNRPC, SNRPD1, SNRPD2, SNRPD3, SNRPF, SNRPN, SNTA1, SNTB1, SNTB2
- SNTG1, SNTG2, SNU13, SNUPN, SNW1, SNX1, SNX10, SNX14, SNX16, SNX17, SNX2, SNX27, SNX3, SNX4, SNX5, SNX6, SNX7, SNX9, SOAT1, SOAT2, SOCS7, SOD1, SOD2, SOD3, SON, SORBS1, SORBS2, SORBS3, SORD, SORT1, SOX1, SOX10, SOX11, SOX13, SOX14, SOX15, SOX2, SOX21, SOX4, SOX5, SOX6, SP1, SP110, SP140, SP3, SP4, SPAG6, SPAG9, SPAST, SPATA7
- SPC24, SPDYA, SPEN, SPG21, SPG7, SPI1, SPIN1, SPIN2A, SPIN2B, SPINT1, SPIRE1, SPN, SPOP, SPOUT1, SPPL2A, SPRR1B, SPRY2, SPTBN1, SPTBN4, SPTLC1, SPTLC2, SQLE, SQOR, SRC, SRD5A1, SRD5A2, SREBF1, SREBF2, SREK1, SREK1IP1, SRF, SRI, SRM, SRP19, SRP68, SRP72, SRPK1, SRPK2, SRR, SRRM1, SRRM2, SRSF1, SRSF11, SRSF12, SRSF4, SRSF5, SRSF6, SRSF8, SRSF9, SRY
- SS18, SS18L1, SSBP1, SSBP2, SSBP3, SSH1, SSH2, SSPN, SSR3, SSR4, SSRP1, SSTR1, SSTR5, SSX1, ST14, ST3GAL1, ST6GAL1, ST8SIA3, ST8SIA5, STAG1, STAG2, STAM, STAM2, STAMBP, STAMBPL1, STAR, STARD13, STARD5, STAT1, STAT2, STAT3, STAT4, STAT5A, STAT5B, STAT6, STAU1, STBD1, STEAP1, STEAP2, STEAP3, STIM1, STIM2, STK11, STK16, STK17A, STK17B, STK24, STK26, STK3, STK35
- STK39, STK4, STMN1, STOM, STON2, STRADA, STRADB, STRAP, STRBP, STRN3, STRN4, STUB1, STX12, STX16, STX18, STX1A, STX1B, STX2, STX3, STX4, STX5, STX6, STX7, STX8, STXBP1, STXBP2, STXBP5, SUB1, SUDS3, SUFU, SUGP1, SULF1, SULT1A1, SULT1B1, SULT1C2, SULT1C3, SULT1E1, SULT2A1, SULT4A1, SUMF1, SUMF2, SUMO1, SUMO2, SUMO4, SUN1, SUN2, SUPT16H, SUPT4H1, SUPT5H, SURF6
- SUV39H1, SUV39H2, SUZ12, SV2A, SVIL, SYCP1, SYCP2, SYCP3, SYF2, SYK, SYMPK, SYN1, SYN3, SYNCRIP, SYNE1, SYNE2, SYNJ1, SYNJ2BP, SYNM, SYNPO, SYNPR, SYNRG, SYPL1, SYT1, SYT2, SYT5, SYT7, TAB1, TAB2, TACC1, TACC2, TACC3, TADA2A, TADA2B, TADA3, TAF1, TAF10, TAF11, TAF12, TAF13, TAF15, TAF2, TAF4, TAF5, TAF6, TAF6L, TAF7, TAF8, TAF9, TAGLN3
- TAL1, TANK, TAP1, TAP2, TAPBP, TARBP2, TARDBP, TARS1, TASP1, TAX1BP1, TAX1BP3, TBC1D1, TBCB, TBCE, TBL1XR1, TBL1Y, TBL3, TBPL1, TBPL2, TBX1, TBX20, TBX3, TBX5, TBXAS1, TBXT, TCAIM, TCEA1, TCEAL1, TCF12, TCF19, TCF3, TCF4, TCF7, TCF7L2, TCL1A, TCL1B, TCOF1, TCP1, TDG, TDP1, TDP2, TDRD3, TDRD7, TEAD1, TEAD3, TEAD4, TEF, TEK, TELO2, TEN1
- TENM3, TENM4, TENT4A, TEP1, TERF1, TERF2, TERF2IP, TERT, TES, TESK1, TFAM, TFAP2A, TFAP2B, TFAP2C, TFB1M, TFB2M, TFDP1, TFDP2, TFDP3, TFF1, TFG, TFIP11, TG, TGFA, TGFB1I1, TGFBI, TGFBR1, TGFBR2, TGFBR3, TGIF1, TGIF2LX, TGIF2LY, TGM1, TGM2, TGM3, TGM5, TGOLN2, TGS1, TH, THAP1, THAP11, THAP12, THAP7, THEM4, THG1L, THOP1, THRA, THRAP3, THRB, THRSP
- THYN1, TIA1, TIAL1, TIAM1, TIFA, TIGAR, TIGD6, TIMELESS, TIMM10B, TIMM13, TIMM17A, TIMM17B, TIMM23, TIMM44, TIMM50, TIMM8A, TIMM9, TINF2, TIPIN, TIRAP, TJP1, TJP2, TK2, TKT, TKTL1, TKTL2, TLE1, TLE2, TLE3, TLE4, TLE5, TLE6, TLK2, TLR1, TLR10, TLR2, TLR3, TLR4, TLR6, TLR8, TM7SF3, TMA16, TMED1, TMED10, TMEM130, TMEM33, TMEM47, TMEM50A, TMEM67, TMEM9
- TMOD2, TMOD3, TMPO, TMPRSS11D, TMPRSS2, TMPRSS3, TMPRSS6, TMSB4X, TMSB4Y, TMX1, TNF, TNFAIP3, TNFRSF10B, TNFRSF11A, TNFRSF13C, TNFRSF14, TNFRSF17, TNFRSF19, TNFRSF1A, TNFRSF21, TNFRSF25, TNFRSF6B, TNFRSF8, TNFRSF9, TNFSF10, TNFSF13B, TNFSF14, TNFSF9, TNIK, TNIP2, TNK1, TNK2, TNKS, TNNI2, TNNT1, TNP2, TNPO1, TNPO3, TNRC6A, TNS1, TOB1, TOLLIP, TOM1, TOM1L1, TOMM20, TOMM22, TOMM34, TOMM40, TOMM40L, TOP1
- TOP2A, TOP2B, TOP3A, TOPBP1, TOPORS, TOR1A, TOR1AIP1, TOX, TOX4, TP53, TP53BP1, TP53BP2, TP53I3, TP53RK, TP73, TPBG, TPI1, TPM3, TPMT, TPO, TPP1, TPP2, TPR, TPRKB, TPSAB1, TPST1, TPST2, TPT1, TPX2, TRA2A, TRADD, TRAF3, TRAF4, TRAF6, TRAF7, TRAIP, TRAK1, TRAP1, TRAPPC14, TRAPPC2B, TRAPPC4, TRAPPC6B, TRAPPC8, TREM2, TREML1, TRERF1, TREX1, TREX2, TRIB1, TRIB3
- TRIM10, TRIM13, TRIM14, TRIM21, TRIM22, TRIM23, TRIM24, TRIM25, TRIM27, TRIM3, TRIM31, TRIM32, TRIM33, TRIM35, TRIM36, TRIM37, TRIM38, TRIM40, TRIM41, TRIM42, TRIM46, TRIM48, TRIM5, TRIM50, TRIM54, TRIM55, TRIM56, TRIM6, TRIM62, TRIM68, TRIM69, TRIM7, TRIM73, TRIM74, TRIM8, TRIM9, TRIO, TRIOBP, TRIP12, TRIP13, TRIP4, TRIP6, TRMT1, TRMU, TRNT1, TRPA1, TRPC1, TRPC3, TRPC4, TRPC5
- TRPM2, TRPM6, TRPM7, TRPS1, TRPV1, TRPV2, TRPV3, TRPV4, TSC1, TSC2, TSC22D1, TSFM, TSG101, TSN, TSNAX, TSPAN6, TSPY1, TSPYL1, TSPYL2, TSTD1, TTC23L, TTF2, TTPA, TTYH2, TUB, TUBA1B, TUBA3C, TUBB2A, TUBB3, TUBB4B, TUBG1, TUBGCP4, TUBGCP5, TUFM, TULP1, TULP3, TUSC3, TUT4, TUT7, TWF1, TWF2, TWIST1, TWNK, TXLNA, TXN, TXN2, TXNDC17, TXNDC5, TXNIP, TXNL1
- TXNL4A, TYK2, TYMP, TYMS, TYRO3, TYROBP, TYRP1, U2AF1, U2AF2, UACA, UBA1, UBA2, UBA3, UBA5, UBA52, UBA6, UBAP1, UBASH3A, UBB, UBC, UBD, UBE2A, UBE2B, UBE2C, UBE2D1, UBE2D2, UBE2D3, UBE2E1, UBE2E3, UBE2G1, UBE2G2, UBE2H, UBE2I, UBE2J1, UBE2J2, UBE2K, UBE2L3, UBE2N, UBE2U, UBE2V1, UBE2V2, UBE3A, UBIAD1, UBL4A, UBL5, UBN1, UBOX5, UBP1, UBQLN1, UBQLN2
- UBR4, UBR5, UBTF, UBXN11, UCHL1, UCHL3, UCK2, UFD1, UGP2, UGT1A1, UGT1A9, UGT2B10, UGT2B11, UGT2B17, UGT2B28, UGT2B4, UGT2B7, UHMK1, UHRF1, UHRF2, ULBP3, ULK1, ULK2, UMOD, UMPS, UNC119, UNG, UNKL, UPB1, UPF1, UPF2, UPF3A, UPF3B, UPK1A, UPP1, UQCRC2, URB1, URB2, URI1, USF1, USF2, USH1C, USH1G, USP1, USP11, USP12, USP18, USP20, USP24, USP25
- USP33, USP37, USP39, USP4, USP6NL, USP7, USP9X, UTP11, UTP14C, UTP15, UTP18, UTP3, UTP4, UTP6, UTY, UXS1, VAMP1, VAMP2, VAMP3, VAMP8, VANGL2, VAPA, VAPB, VASP, VAV1, VAV2, VBP1, VCAM1, VCL, VCP, VCPIP1, VCY1B, VDAC1, VDAC2, VDR, VEZF1, VEZT, VGLL4, VHL, VIL1, VIM, VIP, VKORC1L1, VLDLR, VNN2, VPREB1, VPREB3, VPS11, VPS16, VPS18
- VPS26A, VPS28, VPS29, VPS33A, VPS35, VPS36, VPS37A, VPS39, VPS41, VPS45, VPS4B, VRK1, VRK2, VRK3, VSIG4, VSIR, VSNL1, VSX1, VSX2, VTI1B, VWF, WAC, WAPL, WARS1, WARS2, WAS, WASF1, WASF2, WASF3, WASL, WBP1, WBP11, WBP4, WDCP, WDFY3, WDHD1, WDR1, WDR12, WDR18, WDR24, WDR3, WDR33, WDR36, WDR37, WDR44, WDR48, WDR5, WDR55, WDR74, WDR77
- WDR89, WDR91, WEE1, WHR1, WIPF1, WIPI2, WIZ, WNK1, WNK4, WRN, WRNIP1, WSB1, WT1, WTAP, WWTR1, XAB2, XBP1, XDH, XIAP, XIRP1, XPC, XPNPEP1, XPNPEP3, XPO1, XPO4, XPO5, XPO6, XPO7, XPOT, XPR1, XRCC1, XRCC3, XRCC4, XRCC5, XRCC6, XRN2, YAF2, YAP1, YARS1, YARS2, YBX2, YBX3, YES1, YKT6, YLPM1, YME1L1, YTHDC1, YTHDF3, YWHAB, YWHAE
- YWHAG, YWHAH, YWHAQ, YWHAZ, YY1, YY1AP1, YY2, ZAP70, ZAR1, ZBED1, ZBTB10, ZBTB14, ZBTB16, ZBTB17, ZBTB18, ZBTB20, ZBTB38, ZBTB40, ZBTB43, ZBTB48, ZBTB5, ZBTB7A, ZBTB7B, ZBTB9, ZC3H14, ZC3H7A, ZC3H7B, ZC3H8, ZC3HAV1, ZC3HC1, ZCCHC17, ZCCHC4, ZCCHC7, ZCWPW1, ZDHHC17, ZDHHC3, ZEB1, ZEB2, ZFAND5, ZFHX3, ZFHX4, ZFP36, ZFP36L1, ZFP36L2, ZFPL1, ZFR, ZFX, ZFY, ZFYVE9, ZG16
- ZGPAT, ZHX1, ZHX2, ZKSCAN2, ZKSCAN3, ZKSCAN5, ZKSCAN8, ZMAT2, ZMIZ1, ZMIZ2, ZMPSTE24, ZMYM2, ZMYM3, ZMYM4, ZMYM5, ZMYND11, ZMYND8, ZNF112, ZNF121, ZNF148, ZNF165, ZNF174, ZNF197, ZNF2, ZNF202, ZNF207, ZNF213, ZNF217, ZNF219, ZNF232, ZNF235, ZNF24, ZNF248, ZNF253, ZNF263, ZNF266, ZNF280A, ZNF280B, ZNF318, ZNF320, ZNF324B, ZNF326, ZNF335, ZNF341, ZNF346, ZNF350, ZNF354B, ZNF394, ZNF410, ZNF423
- ZNF432, ZNF44, ZNF445, ZNF451, ZNF468, ZNF483, ZNF496, ZNF501, ZNF512, ZNF512B, ZNF521, ZNF524, ZNF528, ZNF532, ZNF536, ZNF557, ZNF558, ZNF561, ZNF562, ZNF576, ZNF589, ZNF621, ZNF622, ZNF644, ZNF652, ZNF688, ZNF764, ZNF768, ZNF771, ZNF780A, ZNF786, ZNFX1, ZNHIT3, ZNRF4, ZRANB1, ZRANB2, ZRANB3, ZRSR2, ZSCAN16, ZSCAN2, ZSCAN20, ZSCAN21, ZSCAN22, ZSCAN29, ZSCAN32, ZSWIM2, ZWINT